Organism: Homo sapiens
Source: scConnect, family

Members (9):
- SLC12A1, SLC12A2, SLC12A3, SLC12A4, SLC12A5, SLC12A6, SLC12A7, SLC12A8, SLC12A9

Category: SLC12 family of cation-coupled chloride transporters